Relations of Homo sapiens CRTC3 in Comparative Toxicogenomics Database, through Pathway Commons
Pathway Commons computed the links between genes from records about chemicals. Many just mean that two genes share a chemical or a treatment in the cited papers.

CRTC3 controls expression of COX4I1 [PMID 21536665]; HSPE1 [PMID 21536665]; PPARGC1A [PMID 10643692, 10713165, 12563009, 12808457, 21536665, 23201126 and 11 more].
CRTC3 is affected by Aflatoxin B2 alpha [PMID 30157460]; Copper [PMID 31162603]; Delta(9)-tetrahydrocannabinol [PMID 29691375]; FR900359 [PMID 37730182]; Resveratrol [PMID 23557933]; Vincristine [PMID 23649840]; aflatoxin B1 [PMID 27153756]; benzo[a]pyrene [PMID 30157460]; benzo[a]pyrene diol epoxide I [PMID 19150397]; benzo[e]pyrene [PMID 30157460]; bisphenol A [PMID 31601247]; butanal [PMID 26079696]; cadmium atom [PMID 35301059]; caffeine [PMID 35688186]; chelator [PMID 31162603]; copper(II) sulfate [PMID 19549813]; cyclosporin A [PMID 25562108]; dicrotophos [PMID 28302478]; fulvestrant [PMID 31601247]; hydrogen peroxide [PMID 18951874, 31162603]; isotretinoin [PMID 20436886]; leflunomide [PMID 28988120]; methapyrilene [PMID 30157460]; nickel atom [PMID 24768652]; paracetamol [PMID 22230336, 26690555].
CRTC3 is affected by perfluorohexanesulfonic acid [PMID 25812627]; perfluorononanoic acid [PMID 25812627]; perfluorooctane-1-sulfonic acid [PMID 25812627, 37528559]; perfluorooctanoic acid [PMID 25812627]; piroxicam [PMID 21858171]; sulforaphane [PMID 31838189]; sunitinib [PMID 31533062]; theophylline [PMID 18951874]; valproic acid [PMID 17963808, 25979313]; vorinostat [PMID 27188386].